L-cysteinylglycine + H2O = L-cysteine + glycine
Rhea reaction RHEA:28783

Participants:
- L-cysteinylglycine [L-cysteinylglycine zwitterion]: CHEBI:61694; formula C5H10N2O3S, charge 0; SMILES [NH3+][C@@H](CS)C(=O)NCC(=O)[O-]
- H2O [water]: CHEBI:15377; formula H2O, charge 0; SMILES O
- L-cysteine [L-cysteine zwitterion]: CHEBI:35235; formula C3H7NO2S, charge 0; SMILES [NH3+][C@@H](CS)C(=O)[O-]
- glycine [glycine zwitterion]: CHEBI:57305; formula C2H5NO2, charge 0; SMILES [NH3+]CC(=O)[O-]
Reaction SMILES (left to right): [NH3+][C@@H](CS)C(=O)NCC(=O)[O-].[H]O[H]>>[NH3+][C@@H](CS)C(=O)[O-].[NH3+]CC(=O)[O-]
Status: approved, chemically balanced.
Gene Ontology function: GO:0004180 carboxypeptidase activity
Cross-references: Reactome R-HSA-1247910.3; EcoCyc RXN-6622; MetaCyc RXN-6622; KEGG R00899
Specific form of: an L-aminoacyl-L-amino acid + H2O = 2 an L-alpha-amino acid (RHEA:48940)

Enzymes curated in Swiss-Prot (14 proteins, 10 organisms):
- Bos taurus (Bovine): LAP3, Cytosol aminopeptidase (P00727; physiological direction left-to-right; experimental; PMID:14583094); CNDP2, Cytosolic non-specific dipeptidase (Q3ZC84; physiological direction left-to-right; by similarity)
- Homo sapiens (Human): LAP3, Cytosol aminopeptidase (P28838; physiological direction left-to-right; by similarity); CNDP2, Cytosolic non-specific dipeptidase (Q96KP4; physiological direction left-to-right; experimental; PMID:19346245, PMID:25964343)
- Plasmodium falciparum (isolate 3D7): LAP, Leucine aminopeptidase (Q8IL11; experimental; PMID:33303633)
- Plasmodium vivax (strain Salvador I): LAP, Leucine aminopeptidase (A5K3U9; experimental; PMID:33303633)
- Rattus norvegicus (Rat): Lap3, Cytosol aminopeptidase (Q68FS4; physiological direction left-to-right; experimental; PMID:12675513); Cndp2, Cytosolic non-specific dipeptidase (Q6Q0N1; physiological direction left-to-right; by similarity)
- Mesocricetus auratus (Golden hamster): LAP3, Cytosol aminopeptidase (P86249; physiological direction left-to-right; by similarity)
- Mus musculus (Mouse): Lap3, Cytosol aminopeptidase (Q9CPY7; physiological direction left-to-right; by similarity); Cndp2, Cytosolic non-specific dipeptidase (Q9D1A2; physiological direction left-to-right; by similarity)
- Pongo abelii (Sumatran orangutan) (Pongo pygmaeus abelii): CNDP2, Cytosolic non-specific dipeptidase (Q5R432; physiological direction left-to-right; by similarity)
- Sus scrofa (Pig): LAP3, Cytosol aminopeptidase (P28839; physiological direction left-to-right; by similarity)
- Xenopus tropicalis (Western clawed frog) (Silurana tropicalis): lap3, Cytosol aminopeptidase (Q5XGB9; physiological direction left-to-right; by similarity)

Literature: PMID:11157967, PMID:19346245
